Automatic matches of the figure's words to Homo sapiens gene names (unchecked): CD4, PTEN, MTOR, GRB2, GRAP, LAT, BATF
Automatic matches of the figure's words to Mus musculus gene names (unchecked): Cd4, Pten, Mtor, Grb2, Grap, Lat, Batf, ras

Caption: During T-cell receptor (TCR) crosslinking with antigen presented by major histocompatibility complex class II (MHCII) molecules (in CD4+ T cells) or class I molecules (in CD8+ T cells), the tyrosines of the cytoplasmic tail of PD-1 become phosphorylated (P). SHP-2 (and possibly SHP-1) is recruited to the ITSM, and an as-yet-unidentified partner is recruited to the ITIM. As a consequence, phosphorylation of TCR proximal signaling molecules, including Lck and ZAP-70, is impaired (Panel A). Activation of the PI3K–Akt–mTOR pathway (Panel B) and activation of the Ras–MEK–ERK pathway (Panel C) are inhibited. In contrast, other signaling events, such as the activation of the p38 pathway, remain unaffected or enhanced (e.g., BATF is up-regulated) (Panel D). The imbalanced activation of signaling pathways alters cell-cycle progression, gene transcription, metabolism, and epigenetic programs in T cells. Black arrows indicate activation signals, and red blocked arrows indicate inhibited signals.
Paper: Molecular and Biochemical Aspects of the PD-1 Checkpoint Pathway. Vassiliki A. Boussiotis. N Engl J Med. ;375(18):1767-1778. PMC5575761, F2
Pathway figure: Molecular and Biochemical Aspects of the PD-1 Checkpoint Pathway
